COVID-19 vaccine (ChAdOx1-S [recombinant])
KEGG drug D12115
Also called: ChAdOx1-SARS-COV-2; Vaxzevria (TN)

[Efficacy]
- Active immunization (SARS-CoV-2)

[Diseases]
- Prevention of COVID-19

[Targets]
- SARS-CoV-2 spike glycoprotein

[Pathways of the targets]
- Viral genome structure (ko03230)
- Virion - Coronavirus (ko03262)
- Coronavirus disease (ko05171)

[Networks]
- SARS coronavirus 2 (SARS-CoV-2) (nt06171)

[Class]
- Antiviral
- DG03172  COVID-19 vaccine

[Classification]
- Anatomical Therapeutic Chemical (ATC) classification > J ANTIINFECTIVES FOR SYSTEMIC USE > J07 VACCINES > J07B VIRAL VACCINES > J07BN Covid-19 vaccines > J07BN02 Covid-19, viral vector, non-replicating
- USP drug classification > Immunological Agents > Vaccines > COVID-19 > COVID-19 Vaccine (Subunit)
- Drug groups > Antiviral > DG03172  COVID-19 vaccine
- New drug approvals in Europe [br08329.html] > European public assessment reports (EPAR) authorised medicine
- New drug approvals in Japan [br08318.html] > Drugs with new active ingredients
- New drug approvals in the USA, Europe and Japan [br08328.html] > Approval dates by FDA, EMA and PMDA

[Comment]
- ATC code: J07BN02

[Cross-references]
- PubChem: 497620528
